Reaction: NAD+ + H2O + L-Amino acid <-> NADH + H+ + NH3 + 2-Oxo acid (SABIO-RK)
Pathways: Nitrogen metabolism
KEGG Reaction: R01258